cAMP-dependent protein kinase inhibitor gamma (gene PKIG, UniProt Q9Y2B9, HMDBP08135, locus 20q12-q13.1); also called PKI-gamma

Organism: Homo sapiens
General function: Involved in cAMP-dependent protein kinase inhibitor activity
Specific function: Extremely potent competitive inhibitor of cAMP-dependent protein kinase activity, this protein interacts with the catalytic subunit of the enzyme after the cAMP-induced dissociation of its regulatory chains
Domains: PKI (PF02827)

Associated metabolites
Cyclic AMP

Gene Ontology
Function: kinase inhibitor activity; enzyme inhibitor activity; enzyme regulator activity; protein kinase inhibitor activity; protein serine/threonine kinase inhibitor activity; camp-dependent protein kinase inhibitor activity
Process: regulation of cellular metabolic process; regulation of phosphorus metabolic process; regulation of phosphate metabolic process; regulation of phosphorylation; regulation of kinase activity; negative regulation of kinase activity; negative regulation of protein kinase activity; regulation of metabolic process; regulation of biological process; biological regulation

References
PMID 11780052, PMID 10880337, PMID 9218452